NPFFR1 (neuropeptide FF receptor 1)
Signalling relations curated in SPIKE. Organism: Homo sapiens.

- Member of: Rhodopsin-beta (family)